# SLC39A5
Organism: Homo sapiens

Complexes listed under this subunit:
- SLC39A5 x2, METTL9 x2 [PDB; PDB:7y9c, PDB:7yf2, PDB:7yf4]